Toceranib phosphate (USAN)
KEGG drug D08544

Properties:
Formula: C22H25FN4O2. H3PO4
Exact mass: 494.1731
Mol weight: 494.45

Efficacy:
Antineoplastic (veterinary), Angiogenesis inhibitor, Receptor tyrosine kinase inhibitor

Targets:
KIT (CD117)
VEGFR2 (KDR)
PDGFR

Pathways of the targets:
MAPK signaling pathway (hsa04010)
PI3K-Akt signaling pathway (hsa04151)
VEGF signaling pathway (hsa04370)

Interactions:
Drug interaction

Class:
Antineoplastic
DG01918  Tyrosine kinase inhibitor
DG01917  Receptor tyrosine kinase inhibitor

Classification:
Drug groups > Antineoplastic > DG01918  Tyrosine kinase inhibitor > DG01917  Receptor tyrosine kinase inhibitor > DG01363  Toceranib
Target-based classification of drugs > Protein kinases > Receptor tyrosine kinases (RTK) > PDGFR family > PDGFR
Target-based classification of drugs > Protein kinases > Receptor tyrosine kinases (RTK) > PDGFR family > KIT (CD117)
Target-based classification of drugs > Protein kinases > Receptor tyrosine kinases (RTK) > VEGFR family > VEGFR2 (KDR)

Comment:
Treatment of mast cell tumors in dogs
Chemical structure group: DG01363

Cross-references:
CAS: 874819-74-6
PubChem: 96025229
LigandBox: D08544
